L-arginine biosynthesis in Deinococcus geothermalis (strain DSM 11300 / CIP 105573 / AG-3a)

Class: Amino-acid biosynthesis

Sub-pathway: N(2)-acetyl-L-ornithine from L-glutamate
Step 2 of 4: Acetylglutamate kinase, gene argB (Dgeo_0079), UniProt Q1J2A2, EC 2.7.2.8
  N-acetyl-L-glutamate + ATP = N-acetyl-L-glutamyl 5-phosphate + ADP [RHEA:14629]
  Location: Cytoplasm
  Function: Catalyzes the ATP-dependent phosphorylation of N-acetyl-L-glutamate.
  Evidence for the pathway: by sequence model
Step 3 of 4: N-acetyl-gamma-glutamyl-phosphate reductase, gene argC (Dgeo_1604), UniProt Q1IXY5, EC 1.2.1.38
  N-acetyl-L-glutamate 5-semialdehyde + phosphate + NADP(+) = N-acetyl-L-glutamyl 5-phosphate + NADPH + H(+) [RHEA:21588]
  Location: Cytoplasm
  Evidence for the pathway: by sequence model

Sub-pathway: carbamoyl phosphate from bicarbonate
Step 1 of 1: Carbamoyl phosphate synthase small chain, gene carA (Dgeo_2060), UniProt Q1IWN0, EC 6.3.5.5
  hydrogencarbonate + L-glutamine + 2 ATP + H2O = carbamoyl phosphate + L-glutamate + 2 ADP + phosphate + 2 H(+) [RHEA:18633]
  L-glutamine + H2O = L-glutamate + NH4(+) [RHEA:15889]
  Function: Small subunit of the glutamine-dependent carbamoyl phosphate synthetase (CPSase). CPSase catalyzes the formation of carbamoyl phosphate from the ammonia moiety of glutamine, carbonate, and phosphate donated by ATP, constituting the first step of 2 biosynthetic pathways, one leading to arginine and/or urea and the other to pyrimidine nucleotides. The small subunit (glutamine amidotransferase) binds and cleaves glutamine to supply the large subunit with the substrate ammonia.
  Evidence for the pathway: by sequence model
Step 1 of 1: Carbamoyl phosphate synthase large chain, gene carB (Dgeo_2070), UniProt Q1IWM0, EC 6.3.4.16, 6.3.5.5
  hydrogencarbonate + L-glutamine + 2 ATP + H2O = carbamoyl phosphate + L-glutamate + 2 ADP + phosphate + 2 H(+) [RHEA:18633]
  hydrogencarbonate + NH4(+) + 2 ATP = carbamoyl phosphate + 2 ADP + phosphate + 2 H(+) [RHEA:18029]
  Cofactors: Mg(2+), Mn(2+)
  Function: Large subunit of the glutamine-dependent carbamoyl phosphate synthetase (CPSase). CPSase catalyzes the formation of carbamoyl phosphate from the ammonia moiety of glutamine, carbonate, and phosphate donated by ATP, constituting the first step of 2 biosynthetic pathways, one leading to arginine and/or urea and the other to pyrimidine nucleotides. The large subunit (synthetase) binds the substrates ammonia (free or transferred from glutamine from the small subunit), hydrogencarbonate and ATP and carries out an ATP-coupled ligase reaction, activating hydrogencarbonate by forming carboxy phosphate which reacts with ammonia to form carbamoyl phosphate.
  Evidence for the pathway: by sequence model

Sub-pathway: L-arginine from L-ornithine and carbamoyl phosphate
Step 2 of 3: Argininosuccinate synthase, gene argG (Dgeo_2067), UniProt Q1IWM3, EC 6.3.4.5
  L-citrulline + L-aspartate + ATP = 2-(N(omega)-L-arginino)succinate + AMP + diphosphate + H(+) [RHEA:10932]
  Location: Cytoplasm
  Evidence for the pathway: by sequence model
Step 3 of 3: Argininosuccinate lyase, gene argH (Dgeo_2065), UniProt Q1IWM5, EC 4.3.2.1
  2-(N(omega)-L-arginino)succinate = fumarate + L-arginine [RHEA:24020]
  Location: Cytoplasm
  Evidence for the pathway: by sequence model
